penicillin breakdown in Escherichia coli O157:H7 str. TW14359
Subsystem of iECSP_1301, a genome-scale metabolic model of Escherichia coli O157:H7 str. TW14359. It holds 2 reactions and 4 genes.

reaction | equation | compartment | EC | gene rule | PMID
PENGt1: Penicillin transport via outer membrane porin | Penicillin G [extracellular space] <-> Penicillin G [periplasm] | several | - | phoE or ompF or ompN or ompC | -
6APAt1: 6 aminopenicillanic acid transport via outer membrane porin | 6 Aminopenicillanic acid [extracellular space] <-> 6 Aminopenicillanic acid [periplasm] | several | - | phoE or ompF or ompN or ompC | -